Glycan: (GlcNAc)2 (Man)7
KEGG glycan G05038

[Properties]
* Mass: 1559.4
* Composition: (GlcNAc)2 (Man)7

[Cross-references]
* CCSD
* GlyTouCan: G82529OA
* JCGGDB: JCGG-STR011372
